Reaction class: C1y-C1z:*-O1a:C1y+C5x+N1b-C1y+C5x+N1b
KEGG reaction class RC01323 (atom-type changes at the reaction centre, the different atoms and the matched atoms)

Substrate-product pairs
  O-Carbamoyl-deacetylcephalosporin C / 7a-Hydroxy-O-carbamoyl-deacetylcephalosporin C

Reactions
  O-Carbamoyl-deacetylcephalosporin C + 2-Oxoglutarate + Oxygen <=> 7a-Hydroxy-O-carbamoyl-deacetylcephalosporin C + Succinate + CO2 (R05302)

Pathways
  Penicillin and cephalosporin biosynthesis (rn00311)
  Metabolic pathways (rn01100)
  Biosynthesis of secondary metabolites (rn01110)
